MNXR101304: Alpha-1,6-mannosyl-glycoprotein 4-beta-N-acetylglucosaminyltransferase

Reaction: UDP (MNXM1102128) + ((N-acetyl-D-glucosaminyl)5-(alpha-D-mannosyl)2-beta-D-mannosyl-diacetylchitobiosyl)-L-asparagine (protein) (MNXM13407) = UDP-N-acetyl-alpha-D-glucosamine (MNXM1104529) + ((N-acetyl-D-glucosaminyl)4-(alpha-D-mannosyl)2-beta-D-mannosyl-diacetylchitobiosyl)-L-asparagine (protein) (MNXM9348)
Not balanced or not checked.
Compounds:
- UDP (MNXM1102128; chebi:58223), C9H11N2O12P2, charge -3, SMILES O=C1C=CN([C@@H]2O[C@H](COP(=O)([O-])OP(=O)([O-])[O-])[C@@H](O)[C@H]2O)C(=O)N1
- ((N-acetyl-D-glucosaminyl)5-(alpha-D-mannosyl)2-beta-D-mannosyl-diacetylchitobiosyl)-L-asparagine (protein) (MNXM13407; biggM:n5m2masn)
- UDP-N-acetyl-alpha-D-glucosamine (MNXM1104529; chebi:57705), C17H25N3O17P2, charge -2, SMILES CC(=O)N[C@H]1[C@@H](OP(=O)([O-])OP(=O)([O-])OC[C@H]2O[C@@H](N3C=CC(=O)NC3=O)[C@H](O)[C@@H]2O)O[C@H](CO)[C@@H](O)[C@@H]1O
- ((N-acetyl-D-glucosaminyl)4-(alpha-D-mannosyl)2-beta-D-mannosyl-diacetylchitobiosyl)-L-asparagine (protein) (MNXM9348; biggM:n4m2masn)

The same reaction in each source database:
- BiGG M16N4Tg (Alpha-1,6-mannosyl-glycoprotein 4-beta-N-acetylglucosaminyltransferase): H+ + ((N-acetyl-D-glucosaminyl)5-(alpha-D-mannosyl)2-beta-D-mannosyl-diacetylchitobiosyl)-L-asparagine (protein) + UDP C9H11N2O12P2 = ((N-acetyl-D-glucosaminyl)4-(alpha-D-mannosyl)2-beta-D-mannosyl-diacetylchitobiosyl)-L-asparagine (protein) + UDP-N-acetyl-D-glucosamine
